Automatic matches of the figure's words to Homo sapiens gene names (unchecked): OPN1MW, OPN1MW2, OPN1MW3, FZD4, NMUR1, LPAR3, LGR6, MRGPRX3, MRGPRX4, GPR151, OXER1, GPRC6A, MRGPRX1, VN1R17P, GPR166P, GRM1, GRM2, GRM3, GRM4, GRM5, GRM6, GRM7, GRM8, CASR, GABBR1, GABBR2, GPR156, GPR158, GPR179, GPRC5A, GPRC5B, GPRC5C, GPRC5D, GNAO1, GNAI1, GNAI2, GNAI3, GNAT1, GNAT2, GNAT3, GNAZ, GNAS, GNAL, GNAQ, GNA11, GNA14, GNA15, GNA12, GNA13, PRKAR1A, PRKAR1B, PRKAR2A, PRKAR2B, PRKACA, PRKACB, PRKACG, ATP8A2, MTG1

Caption: Schematic representation of cyclic adenosine monophosphate (cAMP) signaling pathway. C catalytic subunit of PKA, GDP guanosine diphosphate, GPCR G-protein coupled receptor, GTP guanosine triphosphate, PKA protein kinase, R regulatory subunit of PKA, α, β, γ subunits. After the GPCR is activated, adenylate cyclase is activated and produces cAMP, which binds to the R subunit and activates PKA. Then, conformational changes ensue and the C subunits are released and phosphorylate cytoplasmic targets.
Paper: PRKAR1A and Thyroid Tumors. Georgia Pitsava, et al. Cancers (Basel). 2021 Aug;13(15):3834. PMC8345073, F1
Pathway figure: PRKAR1A and Thyroid Tumors
